Pathway figure: At the top of the signalling pathway, the critical Arpp19 dephosphorylation at S109 by PP2A-B55D
Paper: The G2-to-M transition from a phosphatase perspective: a new vision of the meiotic division. Tom Lemonnier, et al. Cell Div. 2020;15:9. PMC7249327, F6
Text mining of the figure suggests these Homo sapiens genes: ARPP19, MOS, CDK1
Text mining of the figure suggests these Mus musculus genes: Arpp19, Mos, Apk, Cdk1

Caption: At the top of the signalling pathway, the critical Arpp19 dephosphorylation at S109 by PP2A-B55δ. The G2 lock is achieved by high cAMP, high PKA activity and Arpp19 phosphorylation at S109. Arpp19 phosphorylation turns over due to PKA and PP2A-B55δ, with PP2A-B55δ being swamped by PKA. Upon PKA inhibition promoted by progesterone, Arpp19 is dephosphorylated at S109 by PP2A-B55δ and launches the signalling pathway that ends with Cdk1 activation. The targets of Arpp19 are still unknown. It could control the synthesis of new proteins required to activate Cdk1, such as Cyclin B1 or Mos
